A compound

## Properties
  Sequence: Ser Val Ser Glu Ile Gln Leu Met His Asn Leu Gly Lys His Leu Asn Ser Met Glu Arg Val Glu Trp Leu Arg Lys Lys Leu Gln Asp Val His Asn Phe
  Type: Peptide
  Organism: Homo sapiens

## Classification
  Compounds with biological roles > Hormones and transmitters > Peptide hormones > this compound
  Bioactive peptides > Calcium-regulating peptides > parathyroid peptide hormone

This compound is Parathyroid hormone.
KEGG compound C16051
Also called: Parathormone; PTH

## Comment
  Same as: D05364

## Cross-references
  PubChem: 47205361
  NIKKAJI: J9.992I
